Dental regenerative therapy targeting sphingosine-1-phosphate (S1P) signaling pathway in endodontics
Dental regenerative therapy targeting sphingosine-1-phosphate (S1P) signaling pathway in endodontics. Etsuko Matsuzaki, et al. Jpn Dent Sci Rev. 2020 Nov;56(1):127-134. PMC7567953, F2

Schematic of the mechanisms of osteoblast differentiation by S1PR1 and S1PR2 signaling based on our previous reports [,].Gi-dependent S1PR1 signaling induces PI3K activity, and increases Akt phosphorylation, thereby inducing the translocation of β-catenin to nuclear, resulting in the increase of OPG expression and ALP activity. On the other hand, Gi-independent S1PR2 signaling induces RhoA/ROCK, and increases Smad1/5/8 phosphorylation, resulting in the translocation of Smad4, thereby promoting Runx2 and ALP expression.(W146= selective S1PR1 antagonist, LY294002 = PI3K inhibitor, JTE-013= selective S1PR2 antagonist, C3 toxin = RhoA inhibitor, Y27632 = ROCK inhibitor)

Automatic matches of the figure's words to Homo sapiens gene names (unchecked): S1PR1, S1PR2, C3, RHOA, AKT1, SMAD5, SMAD1, SMAD4, CTNNB1, RUNX2
Automatic matches of the figure's words to Mus musculus gene names (unchecked): S1pr1, S1pr2, C3, Rhoa, Akt1, Smad5, Smad1, Smad4, Ctnnb1, alp, Runx2
